[NiFe]-hydrogenase Ni-R state (cpd48844) in ModelSEED biochemistry

formula C3H6FeN2NiOR4S4, charge 4; SMILES *[SH]~[Ni+2]12(~[SH]*)[H-]~[Fe+2](~[CH]#N)(~[CH]#N)(~[CH]#[O+])(~[S]1*)~[S]2*

MetaCyc Ni-R

Formed in:
- H2 + [NiFe]-hydrogenase Ni-SIa state <=> 2 H+ + [NiFe]-hydrogenase Ni-R state (rxn58152)
Consumed in:
- H+ + Acceptor + [NiFe]-hydrogenase Ni-R state <=> RH + [NiFe]-hydrogenase Ni-C state (rxn57876)